Organism: Mus musculus
Assembly: Heterotrimer

Components:
Prkag1 (5'-AMP-activated protein kinase subunit gamma-1, UniProt O54950), 1 copy
Prkaa1 (5'-AMP-activated protein kinase catalytic subunit alpha-1, UniProt Q5EG47), 1 copy
Prkab2 (5'-AMP-activated protein kinase subunit beta-2, UniProt Q6PAM0), 1 copy

EC: 2.7.11.1, 2.7.11.26, 2.7.11.27, 2.7.11.31
Rhea reactions: RHEA:12801, RHEA:17989, RHEA:20333, RHEA:23172, RHEA:46608, RHEA:53904
Evidence: biological system reconstruction evidence based on orthology evidence used in manual assertion (ECO:0005544)
References: PMID 17038425, PMID 25412657, PMID 30423971

Complex: AMPK complex, alpha1-beta2-gamma1 variant
Complex Portal accession: CPX-5853
Also called: AMPK complex; AMP-activated protein kinase complex

Energy sensor serine/threonine kinase that plays a key role in regulating cellular energy metabolism. Energy stress manifests as a drop in the ratio of adenosine triphosphate (ATP) to AMP/ADP, which activates AMPK's kinase activity, allowing it to upregulate ATP-generating catabolic pathways and to reduce energy-consuming catabolic pathways and cellular programs: inhibits protein, carbohydrate and lipid biosynthesis, as well as cell growth and proliferation. AMPK acts via direct phosphorylation of metabolic enzymes, and by longer-term effects via phosphorylation of transcription regulators. Only three AMPK complexes are present in skeletal muscle: alpha2-beta2-gamma3 (CPX-5854) which is activated during exercises; and alpha1-beta2-gamma1(CPX-5853) and alpha2-beta2-gamma1 (CPX-5851) predominant in resting conditions.

Properties: Heterotrimer consisting of a catalytic alpha-subunit (Prkaa1 or Prkaa2), a scaffolding beta-subunit (Prkab1 or Prkab2) and a regulatory gamma-subunit (Prkag1, Prkag2 or Prkag3) subunits. The beta scaffolding subunit mediates AMPK assembly by bridging alpha and gamma subunits. Alterations in AMP/ATP ratio are sensed by the gamma subunit through four cystathionine beta-synthase (CBS) motifs forming three AMP binding sites, two of which are exchangeable with ATP. The alpha catalytic subunit contains an N-terminal Ser/Thr kinase domain (KD), a putative autoinhibitory domain (AID) and a C-terminal region required for beta subunit binding. AMPK is activated (approximately 1000-fold) via phosphorylation of a conserved threonine in the activation loop of the KD by upstream protein kinases. Binding of AMP to the non-catalytic gamma subunit results in allosteric activation, inducing phosphorylation on Thr-183 of the alpha subunit.

Gene Ontology: AMP-activated protein kinase activity (GO:0004679); cellular response to nutrient levels (GO:0031669); ATP binding (GO:0005524); nucleotide-activated protein kinase complex (GO:0031588); AMP binding (GO:0016208); [hydroxymethylglutaryl-CoA reductase (NADPH)] kinase activity (GO:0047322)